# FruR regulon

Organism: Bifidobacterium breve DSM 20213
Source: RegPrecise 3
Regulator type: Transcription factor
Size: 4 genes in 1 operons
Method: comparative genomics reconstruction; positions are relative to the first gene's start codon

Regulated operons:
- fruR-fruK-fruP-fruP. Site: ATAGATTAACTACGTTAATATCT at -91 (score 7). Genes: fruR (BIFBRE_01709): Transcriptional regulator of fructose utilization, ROK family; fruK (BIFBRE_01710): Fructokinase (EC 2.7.1.4); fruP (BIFBRE_01711): Predicted fructose transporter; fruP (BIFBRE_01712): Predicted fructose transporter.

Biological process: Fructose utilization
Regulator family: ROK
Regulator locus tag: BIFBRE_01709
Regulog: FruR - Bifidobacteriaceae
